A lipid-related gene of Rattus norvegicus (LIPID MAPS Proteome Database).

Similarity: Belongs to the calycin superfamily. Fatty-acid binding protein (FABP) family
GO function: retinoid binding (IEA); transporter activity (IEA)
Domains: Calycin; Calycin-like; Cytosolic fatty-acid binding; Lipocalin/cytosolic fatty-acid binding domain

The entry described above is Rbp7, retinol binding protein 7, cellular (Rattus norvegicus).